Organisms with evidence: Allium cepa, Petiveria alliacea
Source: PlantCyc 17.0

Steps:
1. petiveriin => phenylmethanesulfenate + 2-aminoprop-2-enoate + H+ (EC 4.4.1.4)
   enzyme: lachrymator factor synthase [Allium cepa], encoded by lfs; evidence: PMID 12384686. Note: A cDNA clone isolated from onion Allium cepa bulbs. The cDNA was recombinantly expressed in E. coli and the molecular weight of the protein was determined at 19.0 kDa. The protein was shown to catalyze the conversion of (E)-prop-1-en-1-SO-peroxol into the (Z)-propanethial oxide lachrymatory factor.
2. phenylmethanesulfenate + NAD(P)+ => (Z)-phenylmethanethial S-oxide + NAD(P)H + H+ (EC 1.1.1)
   no enzyme is linked to this step in the database
3. 2 phenylmethanesulfenate => petivericin + H2O (spontaneous)
   enzyme: lachrymatory factor synthase [Petiveria alliacea], encoded by LFS; evidence: PMID 19692535. Note: A protein with enzyme activity of lachrymatory factor synthase was isolated from root tissue of Petiveria alliacea. The enzyme fraction was chromatographically purified and characterized by SDS-PAGE. The enzyme is a heterodimeric glycoprotein. It has 2 α-subunits and 1 γ-subunit and 1 δ-subunit. The alpha subunits are linked by a disulphide bridge.
   follows step 1
4. 2-aminoprop-2-enoate + H2O => pyruvate + ammonium (spontaneous)

Genes (2): lfs, LFS

Pathway name: (Z)-phenylmethanethial S-oxide biosynthesis

Identifier: PWY-6539
Pathway class: Sulfur-Containing Secondary Compound Biosynthesis
Expected taxonomic range: Allioideae
References: PMID 19692535, 1385120, 17174334, 16010345, 9799098, 12384686

Summary:
Plants belonging to Allioideae, have been valued both for flavor and medicinal purposes throughout the world. Uncrushed whole onion bulbs contain cysteine sulfoxides and γ-glutamylcysteines as the major organosulfur compounds, in equal amounts. The odorless non protein isoalliin is the substrate which is acted upon by the allinase enzyme [PMID 1385120]. The enzyme and substrate are compartmentalized in the vacuoles and cell cytoplasm respectively [PMID 17174334]. The characteristic pungent odor is emitted only when the tissue is crushed and the enzyme interacts with the substrate. The degradation of allium organosulphur compounds occurs mainly in bulbs of many of the Allioideae and the allinase enzyme has been purified from bulbs as well as leaves and also from a number of other plants including Acacia and Brassicaceae members [PMID 1385120]. Allinases are now reported from a wide variety of organisms including bacteria and fungi. The variety and composition of organosulfur compounds in Allium is explained by the kinetics of cysteine sulfoxide hydrolysis and the reactivity of the initial sulfenic acids [PMID 16010345]. Allium cepa contains S-alkyl(methyl, propyl) cysteine sulfoxide and the S-1-propenyl derivative, but not the S-2-propenyl(allyl) cysteine sulfoxide [PMID 9799098] Allinases require pyridoxal 5'-phosphate as a cofactor, after binding alliin it is converted to allylsulfenate [PMID 17174334], which reacts spontaneously to form allicin, a parent compound of a number of other sulfur-containing compounds such as thiosulfinates, allyl sulfides, dithiines and ajoenes [PMID 17174334]. The irritating (lachrymatory factor) propanethiol S-oxide in chopped onions is a organosulfur compound that is released by the action of alliinase after cutting [PMID 12384686]. The propanethiol S-oxide is formed only in the presence of lachrymator factor synthase / lachrymatory factor synthase, alliinase and isoalliin, the absence of any one component prevents the formation of propanethiol S-oxide [PMID 12384686]. This pathway shows the biosynthesis of organosulphur compound petivericin in Petiveria alliacea. Here the lachrymatory factor (petivericin) is produced as a result of condensation in the absence of the lachrymator actor synthase (LFS) enzyme. In the presence of the LFS, however the petivericin and (PMTSO) lachrymatory sulfine are formed [PMID 19692535].
